Delta-4 desaturase (Acyl-CoA Delta-4 desaturase, D8X2C5), Siganus canaliculatus
============================================================

Lipid metabolism enzyme curated in SwissLipids (SLP:000000442). Curated reactions: 3.

- (7Z,10Z,13Z,16Z)-docosatetraenoyl-CoA + 2 [Fe(II)-cytochrome b5] + 2 H(+) + O2 => (4Z,7Z,10Z,13Z,16Z)-docosapentaenoyl-CoA + 2 [Fe(III)-cytochrome b5] + 2 H2O [RHEA:63649]
- (7Z,10Z,13Z,16Z,19Z)-docosapentaenoyl-CoA + 2 [Fe(II)-cytochrome b5] + 2 H(+) + O2 => (4Z,7Z,10Z,13Z,16Z,19Z)-docosahexaenoyl-CoA + 2 [Fe(III)-cytochrome b5] + 2 H2O [RHEA:63653]
- 2 H(+) + 2 [Fe(II)-cytochrome b5] + (8Z,11Z,14Z,17Z)-eicosatetraenoyl-CoA + O2 => 2 H2O + 2 [Fe(III)-cytochrome b5] + (5Z,8Z,11Z,14Z,17Z)-eicosapentaenoyl-CoA [RHEA:46421]